An enzyme

Reaction:
* 5-(methylsulfanyl)-2,3-dioxopentyl phosphate + H2O = 1,2-dihydroxy-5-(methylsulfanyl)pent-1-en-3-one + phosphate (overall reaction)
* (1a) 5-(methylsulfanyl)-2,3-dioxopentyl phosphate = 2-hydroxy-5-(methylsulfanyl)-3-oxopent-1-enyl phosphate (probably spontaneous)
* (1b) 2-hydroxy-5-(methylsulfanyl)-3-oxopent-1-enyl phosphate + H2O = 1,2-dihydroxy-5-(methylsulfanyl)pent-1-en-3-one + phosphate

Reactions in KEGG:
* 2,3-Diketo-5-methylthiopentyl-1-phosphate + H2O <=> 1,2-Dihydroxy-5-(methylthio)pent-1-en-3-one + Orthophosphate (R07395)
* 2,3-Diketo-5-methylthiopentyl-1-phosphate <=> 2-Hydroxy-3-keto-5-methylthiopentenyl-1-phosphate (R07393)
* 2-Hydroxy-3-keto-5-methylthiopentenyl-1-phosphate + H2O <=> 1,2-Dihydroxy-5-(methylthio)pent-1-en-3-one + Orthophosphate (R07394)

Substrates:
* 5-(methylsulfanyl)-2,3-dioxopentyl phosphate; H2O; 2-hydroxy-5-(methylsulfanyl)-3-oxopent-1-enyl phosphate

Products:
* 1,2-dihydroxy-5-(methylsulfanyl)pent-1-en-3-one; phosphate; 2-hydroxy-5-(methylsulfanyl)-3-oxopent-1-enyl phosphate

Pathways:
* Cysteine and methionine metabolism (map00270)
* Metabolic pathways (map01100)

Name of this enzyme: acireductone synthase
EC 3.1.3.77
Class: Hydrolases > Acting on ester bonds > Phosphoric-monoester hydrolases
Systematic name: 5-(methylsulfanyl)-2,3-dioxopentyl-phosphate phosphohydrolase (isomerizing)
Also called: E1; E-1 enolase-phosphatase; 5-(methylthio)-2,3-dioxopentyl-phosphate phosphohydrolase (isomerizing)

Comment:
* This bifunctional enzyme first enolizes the substrate to form the intermediate 2-hydroxy-5-(methylsulfanyl)-3-oxopent-1-enyl phosphate, which is then dephosphorylated to form the acireductone 1,2-dihydroxy-5-(methylsulfanyl)pent-1-en-3-one [2]. The acireductone represents a branch point in the methione-salvage pathway as it is used in the formation of formate, CO and 3-(methylsulfanyl)propanoate by EC 1.13.11.53 [acireductone dioxygenase (Ni2+-requiring)] and of formate and 4-(methylsulfanyl)-2-oxobutanoate either by a spontaneous reaction under aerobic conditions or by EC 1.13.11.54 {acireductone dioxygenase [iron(II)-requiring]} [1,2].

Orthologs:
* enolase-phosphatase E1 (mtnC, ENOPH1, K09880): human ENOPH1; budding yeast UTR4
* methylthioribulose 1-phosphate dehydratase / enolase-phosphatase E1 (DEP1, K16054): Arabidopsis AT5G53850

History:
* EC 3.1.3.77 created 2006

References:
* Myers RW et al. Purification and characterization of an enzyme involved in oxidative carbon-carbon bond cleavage reactions in the methionine salvage pathway of Klebsiella pneumoniae. J Biol Chem 268:24785-91 (1993) PMID:8227039
* Wray JW and Abeles RH. The methionine salvage pathway in Klebsiella pneumoniae and rat liver. Identification and characterization of two novel dioxygenases. J Biol Chem 270:3147-53 (1995) PMID:7852397
* Wang H et al. Crystal structure of human E1 enzyme and its complex with a substrate analog reveals the mechanism of its phosphatase/enolase activity. J Mol Biol 348:917-26 (2005) PMID:15843022
